(6Z,9Z,12Z,15Z,18Z)-tetracosapentaenoyl-CoA:oxygen 2-oxidoreductase
KEGG reaction R07950

## Equation
(6Z,9Z,12Z,15Z,18Z)-Tetracosapentaenoyl-CoA + Oxygen <=> (2E,6Z,9Z,12Z,15Z,18Z)-Tetracosahexaenoyl-CoA + Hydrogen peroxide

## Compounds
Oxygen (C00007, O2)
Hydrogen peroxide (C00027, H2O2)
(6Z,9Z,12Z,15Z,18Z)-Tetracosapentaenoyl-CoA (C16172, C45H72N7O17P3S)
(2E,6Z,9Z,12Z,15Z,18Z)-Tetracosahexaenoyl-CoA (C16387, C45H70N7O17P3S)

## Substrate-product pairs
(6Z,9Z,12Z,15Z,18Z)-Tetracosapentaenoyl-CoA / (2E,6Z,9Z,12Z,15Z,18Z)-Tetracosahexaenoyl-CoA (RC00052)
FAD / FADH2 (RC00126)

## Pathways
Biosynthesis of unsaturated fatty acids (map01040)
Metabolic pathways (map01100)
Fatty acid metabolism (map01212)

## Modules
beta-Oxidation, peroxisome, VLCFA (M00861)

## Enzymes
acyl-CoA oxidase (EC 1.3.3.6)

## Orthologs
acyl-CoA oxidase (ACOX1_3, POX1, K00232): human ACOX1, ACOX3; budding yeast POX1; Arabidopsis ACX3, ACX6, ACX5, AT3G06690, ACX4, ACX1, ACX2
